MNXR150656: farnesyl-diphosphate:protein-cysteine farnesyltransferase

Reaction: diphosphate + S-Farnesyl protein = (2E,6E)-farnesyl diphosphate + Protein-cysteine
Mass and charge balanced.
Compounds:
- diphosphate (MNXM11; chebi:33019), HO7P2, charge -3, SMILES [H]OP(=O)([O-])OP(=O)([O-])[O-]
- S-Farnesyl protein (MNXM732497; keggC:C20120), C28H41N6O7S*5, charge 0, SMILES [*][C@H](N)C(=O)N[C@@H]([*])C(=O)N[C@@H](CSC/C=C(\C)CC/C=C(\C)CCC=C(C)C)C(=O)N[C@@H]([*])C(=O)N[C@@H]([*])C(=O)N[C@@H]([*])C(=O)O
- (2E,6E)-farnesyl diphosphate (MNXM1363833; chebi:175763), C15H25O7P2, charge -3, SMILES CC(C)=CCC/C(C)=C/CC/C(C)=C/COP(=O)([O-])OP(=O)([O-])[O-]
- Protein-cysteine (MNXM739087; keggC:C20119), C13H17N6O7S*5, charge 0, SMILES [*][C@H](N)C(=O)N[C@@H]([*])C(=O)N[C@@H](CS)C(=O)N[C@@H]([*])C(=O)N[C@@H]([*])C(=O)N[C@@H]([*])C(=O)O
EC numbers: 2.5.1.58 (protein farnesyltransferase)

The same reaction in each source database:
- KEGG R09844 (farnesyl-diphosphate:protein-cysteine farnesyltransferase): trans,trans-Farnesyl diphosphate + Protein-cysteine <=> S-Farnesyl protein + Diphosphate
